Organism: Legionella pneumophila subsp. pneumophila (strain Philadelphia 1 / ATCC 33152 / DSM 7513)

Sub-pathway: L-glutamate and succinate from L-arginine
Step 2 of 5: N-succinylarginine dihydrolase, gene astB (lpg1708), UniProt Q5ZUT4, EC 3.5.3.23
  N(2)-succinyl-L-arginine + 2 H2O + 2 H(+) = N(2)-succinyl-L-ornithine + 2 NH4(+) + CO2 [RHEA:19533]
  Evidence for the pathway: by sequence model
Step 4 of 5: N-succinylglutamate 5-semialdehyde dehydrogenase, gene astD (lpg1707), UniProt Q5ZUT5, EC 1.2.1.71
  N-succinyl-L-glutamate 5-semialdehyde + NAD(+) + H2O = N-succinyl-L-glutamate + NADH + 2 H(+) [RHEA:10812]
  Function: Catalyzes the NAD-dependent reduction of succinylglutamate semialdehyde into succinylglutamate.
  Evidence for the pathway: by sequence model

Pathway: L-arginine degradation via AST pathway (amino-acid degradation) in Legionella pneumophila subsp. pneumophila (strain Philadelphia 1 / ATCC 33152 / DSM 7513).
